# Xylem, leaf

Organism: Fragaria vesca
Source: GreenCells
Tissue: leaf

Markers from single-cell data (mRNA) (699):
- LOC101312696
- LOC101315219
- LOC101311682
- LOC101301628 (peroxidase 66)
- LOC101313289
- LOC101294709
- LOC101293907
- LOC101306002
- LOC101303137 (thaumatin-like protein)
- LOC105352556 (WEB family protein At3g51220)
- LOC101300124
- LOC101295780
- LOC101311316
- LOC101313783
- LOC101293649
- LOC101303991 (ribonuclease 3-like)
- LOC101312530
- LOC101311466
- LOC101307588
- LOC101295486 (isoflavone reductase-like protein)
- LOC101314292
- LOC101294538
- LOC101315115
- LOC101291845
- LOC101299045
- LOC105352635
- LOC101292741
- LOC101308110
- LOC101309604
- LOC101298640
- LOC105353112
- LOC101310381
- LOC101311739
- LOC101307493
- LOC101293215
- LOC101313380
- LOC101293708
- LOC101307211
- LOC101307210 (glucuronoxylan 4-O-methyltransferase 1)
- LOC101304958
- LOC101310675
- LOC101312031
- LOC101313291
- LOC101300601
- LOC101298889
- LOC101309540
- LOC101295493 (probable galacturonosyltransferase 12)
- LOC101315428
- LOC101303700
- LOC101305306
- LOC101300966
- LOC101301328
- LOC101312359
- LOC101291585
- LOC101313038
- LOC101315053
- LOC101296976
- LOC101306399
- LOC101304736
- LOC101298655 (probable rhamnogalacturonate lyase B)
- LOC101308020
- LOC101296526
- LOC101302962
- LOC101291919
- LOC101304680
- LOC101294980
- LOC101300486
- LOC101298029
- LOC101293845
- LOC101301511
- LOC101291921
- LOC101307750 (65-kDa microtubule-associated protein 8)
- LOC101309779
- LOC101301072 (uncharacterized LOC101301072)
- LOC101295302
- LOC101311849
- LOC101294682
- LOC101297780
- LOC101309055
- LOC101308463
- LOC101292796
- LOC101315368
- LOC101295622
- LOC101296633
- LOC101303912
- LOC101311597
- LOC101297611
- LOC101304394
- LOC101309611 (probable galacturonosyltransferase-like 1)
- LOC101291098
- LOC101312706
- LOC101306008
- LOC101304301
- LOC101311351
- LOC101307271 (uncharacterized LOC101307271)
- LOC105349795
- LOC101313963
- LOC101297825
- LOC101298617
- LOC101311182
- LOC101314965
- LOC101299935
- LOC101301930
- LOC101298046 (OTU domain-containing protein At3g57810)
- LOC101310387
- LOC101296490
- LOC101311946
- LOC101313116
- LOC101301407 (rho GTPase-activating protein 5-like)
- LOC101304164
- LOC101305247
- LOC101293609
- LOC101310451 (probable beta-1,4-xylosyltransferase IRX14)
- LOC101311270
- LOC101304206
- LOC101314680
- LOC105350195
- LOC101299313
- LOC101301810
- LOC101294167
- LOC101292886
- LOC101297529
- LOC101292546
- LOC101304494
- LOC101315216
- LOC101295967
- LOC101290810
- LOC101293978
- LOC101313178
- LOC101298438
- LOC101297154 (probable receptor-like serine/threonine-protein kinase At4g34500)
- LOC101309347
- LOC101315255
- LOC101292899
- LOC101293695
- LOC101294342
- LOC101295473
- LOC101305532
- LOC101309482
- LOC101301770
- LOC101303812
- LOC101301495
- LOC101301854
- LOC101309156
- LOC101314351
- LOC101310733
- LOC101307307
- LOC101298582
- LOC101312791
- LOC101298708
- LOC101312814
- LOC101291349
- LOC101312611
- LOC101299011
- LOC101295983
- LOC101292553
- LOC101306524
- LOC101308781
- LOC101302179
- LOC101296984
- LOC101311888
- LOC101305787
- LOC101301538
- LOC101310511
- LOC101304981
- LOC101311552
- LOC101307667
- LOC101296423
- LOC101311388
- LOC101310567 (uncharacterized LOC101310567)
- LOC101312593
- LOC101309836
- LOC101295575 (thioredoxin domain-containing protein 9 homolog)
- LOC101312175
- LOC101298058
- LOC101308514
- LOC101315259 (phenylalanine ammonia-lyase 1)
- LOC101295230
- LOC101311654
- LOC101303482
- LOC101309885
- LOC101314814
- LOC101291759
- LOC101310768
- LOC101291066
- LOC101312632
- LOC101307363
- LOC101306372
- LOC101314504
- LOC101310343
- LOC101297025
- LOC101303252
- LOC101297180
- LOC101303643
- LOC101304061
- LOC101303468
- LOC101301811
- LOC101296517
- LOC101305282
- LOC101301087
- LOC101310744
- LOC101300935
- LOC101313512
- LOC101304015
- LOC101308604
- LOC101294341 (UDP-glucuronic acid decarboxylase 5)
- LOC101303075 (vesicle-associated protein 2-2-like)
- LOC101296421
- LOC101294137
- LOC105351160
- LOC101299104
- LOC101294604
- LOC101291202
- LOC101305400
- LOC101303114
- LOC101313878
- LOC101313011
- LOC101303411 (adenosylhomocysteinase)
- LOC101302335
- LOC101308168
- LOC101309789
- LOC101310597
- LOC101291072
- LOC101296959
- LOC105351685
- LOC105350701
- LOC101291964
- LOC101300288
- LOC101293476
- LOC101291761
- LOC101296842
- LOC101291231
- LOC101301029
- LOC101302305
- LOC101305821
- LOC101312745
- LOC101298060
- LOC101302591
- LOC101301724
- LOC101311296
- LOC101300893
- LOC101292635
- LOC101301308
- LOC101292078
- LOC101305983
- LOC101314984
- LOC101292804
- LOC101299003
- LOC101309947
- LOC101305831
- LOC101311378
- LOC101293861
- LOC101296404
- LOC101304938 (uncharacterized LOC101304938)
- LOC101311269
- LOC101302558
- LOC101291978
- LOC101310061
- LOC101311070
- LOC101295808
- LOC101308566
- LOC101312185
- LOC101302419
- LOC101296306
- LOC101310582 (coatomer subunit zeta-1-like)
- LOC101303774
- LOC101292160
- LOC101294186
- LOC101302371
- LOC101304960
- LOC101301562
- LOC101305698
- LOC105352124
- LOC101306621 (transmembrane 9 superfamily member 7)
- LOC101295786
- LOC101298195
- LOC101292973
- LOC101305034
- LOC101311067
- LOC101310435
- LOC101296022
- LOC101307108
- LOC101309450
- LOC101308119
- LOC101313605
- LOC101301426
- LOC101295524
- LOC101305527
- LOC101303717
- LOC101312202
- LOC101308693
- LOC105349759
- LOC101315252
- LOC101298838 (molybdate-anion transporter)
- LOC101294459
- LOC101301142
- LOC101291280 (uncharacterized LOC101291280)
- LOC101296278
- LOC101305036
- LOC101293566
- LOC101307450
- LOC101299150
- LOC101298506
- LOC101294593 (uncharacterized LOC101294593)
- LOC101310216
- LOC101297085
- LOC101304202
- LOC101300704
- LOC101293262
- LOC101308765
- LOC101290786
- LOC101297392
- LOC101307408 (ABC transporter I family member 20)
- LOC101303751 (cell wall protein IFF6)
- LOC101314290
- LOC101298164
- LOC101294811
- LOC101310065
- LOC101292616 (polyadenylate-binding protein-interacting protein 3)
- LOC101305430 (uncharacterized vacuolar membrane protein YML018C)
- LOC101313255
- LOC101306831
- LOC101299563
- LOC101311549
- LOC101310562
- LOC101308244
- LOC105349835
- LOC101312875 (phosphatidylinositol/phosphatidylcholine transfer protein SFH8-like)
- LOC101307687
- LOC101311490
- LOC101299015 (uncharacterized LOC101299015)
- LOC101296867 (coatomer subunit delta)
- LOC101306356
- LOC101301011
- LOC101298831
- LOC101304282
- LOC101298618
- LOC101296319
- LOC101302979
- LOC101301009
- LOC101307890
- LOC101300360
- LOC101307868
- LOC101298235
- LOC101298379
- LOC101295244
- LOC101304978
- LOC101313744
- LOC101298062
- LOC101306373 (UPF0183 protein At3g51130)
- LOC101304129
- LOC101294002
- LOC101302642
- LOC101299995
- LOC101303286
- LOC101304446
- LOC101304469
- LOC101305902
- LOC101291263
- LOC101307717
- LOC101315398
- LOC101303986
- LOC101309790
- LOC101309671
- LOC101298562
- LOC101294278
- LOC101314362
- LOC101291812 (transmembrane protein 64)
- LOC101303839
- LOC101292560
- LOC101314466
- LOC101293150
- LOC101304611
- LOC101296831
- LOC101291328
- LOC101314993
- LOC101305656
- LOC101297424
- LOC101311572
- LOC101297835 (NEP1-interacting protein-like 2)
- LOC101291089
- LOC101306442
- LOC101313349
- LOC101295896
- LOC101313587
- LOC101309401
- LOC101311991
- LOC101304955
- LOC101314321
- LOC105349457
- LOC101306488
- LOC101314640
- LOC101295408
- LOC101310960
- LOC101297924
- LOC101296869
- LOC101293280 (uncharacterized LOC101293280)
- LOC101291348
- LOC101301878
- LOC101301147
- LOC101297447
- LOC101313003
- LOC101304436
- LOC101313534
- LOC101312331
- LOC101313615
- LOC101312509
- LOC101306944
- LOC101310548
- LOC101312393
- LOC101298546
- LOC101300074
- LOC105350873
- LOC101304033 (glucomannan 4-beta-mannosyltransferase 9-like)
- LOC105353448
- LOC101308508
- LOC101294218 (ribosome-binding protein 1)
- LOC101291301
- LOC101293705
- LOC101306381
- LOC101299858
- LOC101302136
- LOC101302632
- LOC101301559
- LOC101299466
- LOC101305039
- LOC101314688
- LOC101312826
- LOC101293186
- LOC105351671
- LOC101290806
- LOC105353246
- LOC101311886 (WAT1-related protein At3g28050-like)
- LOC101307318 (PLASMODESMATA CALLOSE-BINDING PROTEIN 2)
- LOC101301404
- LOC101292203
- LOC101293344
- LOC101292929
- LOC101301094 (fasciclin-like arabinogalactan protein 16)
- LOC105353475
- LOC101314442
- LOC101305022 (1-aminocyclopropane-1-carboxylate oxidase homolog 11-like)
- LOC101313348
- LOC101298919
- LOC105350638
- LOC101292111
- LOC101312377
- LOC101302185
- LOC101291082
- LOC101292852
- LOC101291929
- LOC101309215
- LOC101295376
- LOC101307787
- LOC101298875
- LOC105349671
- LOC101309342
- LOC101295517
- LOC101311773
- LOC101297689
- LOC101302670
- LOC101293857
- LOC101309300
- LOC101299286
- LOC101295544
- LOC105350272
- LOC101292142
- LOC101294003
- LOC101306429
- LOC101306184
- LOC101307794
- LOC101314364
- LOC101311349 (uncharacterized LOC101311349)
- LOC101291090
- LOC101313434
- LOC101312742
- LOC101311465
- LOC101297401
- LOC101309561
- LOC101314152 (ocs element-binding factor 1-like)
- LOC101296805
- LOC101301331
- LOC101304093
- LOC101302402
- LOC101302560
- LOC101309883
- LOC101292191
- LOC101295518
- LOC101298685
- LOC101306740 (OTU domain-containing protein DDB_G0284757)
- LOC101300871
- LOC101304014
- LOC101296071
- LOC101294030
- LOC101297189
- LOC101298436
- LOC101310374
- LOC101315181
- LOC101304460
- LOC101300503
- LOC101303038
- LOC105351151
- LOC101299778
- LOC101300448
- LOC101306034
- LOC101303227
- LOC101293346
- LOC101293423
- LOC101309771 (5-methyltetrahydropteroyltriglutamate--homocysteine methyltransferase)
- LOC101295712
- LOC101315049
- LOC101313252
- LOC101301742
- LOC101311301 (ultraviolet-B receptor UVR8)
- LOC105349297
- LOC101290788
- LOC101306988
- LOC101314159
- LOC101299295
- LOC101304395
- LOC101301300
- LOC101311620
- LOC101306422 (ADP-ribosylation factor 2)
- LOC101302837
- LOC101307146
- LOC101304983
- LOC101299844 (autophagy-related protein 8C)
- LOC101308594
- LOC101298141
- LOC101315186
- LOC101313453
- LOC101291137
- LOC101301934 (serine/threonine-protein kinase nak1)
- LOC101291780
- LOC101307703
- LOC101304866
- LOC101313545 (pollen-specific protein SF21-like)
- LOC101295374
- LOC101299544
- LOC101302458
- LOC101299360
- LOC101303157
- LOC101310481
- LOC101299212
- LOC101292308
- LOC105352858
- LOC101297954
- LOC101308609
- LOC101298686
- LOC101312116
- LOC101311880
- LOC101292489
- LOC101293774
- LOC101301984
- LOC101294676
- LOC101301524 (classical arabinogalactan protein 4)
- LOC101315415
- LOC101310871
- LOC101315014
- LOC101292580
- LOC101298649
- LOC101303263
- LOC101300933
- LOC101295371
- LOC101301381
- LOC101308171
- LOC101314578
- LOC101297087
- LOC101294114
- LOC101292504
- LOC101312809
- LOC101307943
- LOC101291356
- LOC101299504
- LOC101299962
- LOC101299548
- LOC101313838
- LOC101300292
- LOC101295060
- LOC101301883
- LOC101296646
- LOC105352469
- LOC101312384
- LOC101305489
- LOC101299235 (glutamine synthetase nodule isozyme)
- LOC101307249
- LOC101292247
- LOC101310100
- LOC101299549
- LOC101295659
- LOC101298809
- LOC101311080
- LOC101306899
- LOC101294236
- LOC101306024
- LOC101293608
- LOC101297878
- LOC101312269
- LOC101311533
- LOC101293342
- LOC101313780
- LOC101309510
- LOC101294934
- LOC101292079
- LOC101309465
- LOC101294195
- LOC101312365
- LOC101307620 (uncharacterized LOC101307620)
- LOC101298985
- LOC101311668
- LOC101304869
- LOC101310222 (uncharacterized LOC101310222)
- LOC101295945
- LOC101296018
- LOC101295918
- LOC101300787
- LOC101295850
- LOC101311339
- LOC101312056
- LOC101296521
- LOC101303239
- LOC101313180 (nuclear transport factor 2)
- LOC101297094
- LOC101300914
- LOC101293096 (transmembrane protein 230-like)
- LOC101308988
- LOC101310020
- LOC101293113
- LOC101313326
- LOC101313131
- LOC101302322
- LOC101300077
- LOC101302554
- LOC101300241
- LOC101305032
- LOC101297618
- LOC101293003
- LOC101308416
- LOC101301946
- LOC101306622
- LOC101290879
- LOC101307826
- LOC101311977
- LOC101303141
- LOC101304513
- LOC101305491
- LOC101293105
- LOC101291134
- LOC101305245 (pyrophosphate--fructose 6-phosphate 1-phosphotransferase subunit beta-like)
- LOC101295269
- LOC101291579 (26S protease regulatory subunit 10B homolog A)
- LOC101307981
- LOC101294513
- LOC101298883
- LOC101295341
- LOC101299396 (uncharacterized LOC101299396)
- LOC101298327
- LOC101297275
- LOC101297875
- LOC101297822
- LOC105350910
- LOC101306432
- LOC101295829
- LOC101315362
- LOC101300240
- LOC101295759
- LOC101308059 (ubiquitin-NEDD8-like protein RUB2)
- LOC101314870
- LOC101306445
- LOC101305876
- LOC101297463
- LOC101293901
- LOC101315192
- LOC101299215
- LOC101310704
- LOC101293052
- LOC101296613
- LOC101294661
- LOC101307223
- LOC101309188
- LOC101305421
- LOC101312998
- LOC101304274
- LOC101293615
- LOC101303615
- LOC101313416
- SK
- LOC101297244
- LOC101293847
- LOC101301187
- LOC101304508
- LOC101299583
- LOC101304298 (V-type proton ATPase subunit F)
- LOC101294379
- LOC101303555 (E3 ubiquitin-protein ligase SDIR1)
- LOC101302854
- LOC101297609 (cell death-inducing p53-target protein 1 homolog)
- LOC101298668
- LOC101307919
